Darlingine
KEGG compound C10857

Properties
Formula: C13H17NO2
Exact mass: 219.1259
Mol weight: 219.28

Classification
Phytochemical compounds > Alkaloids > Alkaloids derived from ornithine > Tropane alkaloids

Cross-references
CAS: 58471-10-6
PubChem: 13040
KNApSAcK: C00002290
NIKKAJI: J1.167.551D
